Regulon: RegR regulon
Species: Streptococcus agalactiae 2603V/R
Database: RegPrecise 3
Biological process: Hyaluronate utilization
Effector: Hyaluronate oligosaccharide phosphate
Regulator family: LacI
Regulator locus tag: SAG1896
Regulog: RegR - Streptococcaceae
Regulator type: Transcription factor
Regulation mode: repressor
Size: 12 genes in 3 operons
Method: comparative genomics reconstruction; positions are relative to the first gene's start codon

Regulated operons:
Operon hyl
  Site: AGGAAAAACCGGTTTACAAT at -42 (score 5)
  hyl (SAG1197): Hyaluronate lyase precursor (EC 4.2.2.1)
Operon kduD-kduI-kdgK-kdgA
  Sites: TGAGTTTACCGGTTTACTTT at -265 (score 5.1); TGACAAAACCGGTTTACTTT at -75 (score 5.9); CATGTAAACAGGTTTACTTC at -46 (score 5.1)
  kduD (SAG1904): 2-dehydro-3-deoxy-D-gluconate 5-dehydrogenase (EC 1.1.1.127)
  kduI (SAG1905): 5-keto-4-deoxyuronate isomerase (EC 5.3.1.17)
  kdgK (SAG1906): 2-dehydro-3-deoxygluconate kinase (EC 2.7.1.45)
  kdgA (SAG1907): 2-dehydro-3-deoxyphosphogluconate aldolase (EC 4.1.2.14)
Operon hylD-ugl-hylE-hylF-hylG-ohl-regR
  Sites: GAAGTAAACCTGTTTACATG at -251 (score 5.1); AAAGTAAACCGGTTTTGTCA at -222 (score 5.9); AAAGTAAACCGGTAAACTCA at -32 (score 5.1)
  hylD (SAG1902): PTS system, hyaluronate-oligosaccharide-specific IIA component (EC 2.7.1.69)
  ugl (SAG1901): Unsaturated glucuronyl hydrolase (EC 3.2.1.-)
  hylE (SAG1900): PTS system, hyaluronate-oligosaccharide-specific IIB component (EC 2.7.1.69)
  hylF (SAG1899): PTS system, hyaluronate-oligosaccharide-specific IIC component (EC 2.7.1.69)
  hylG (SAG1898): PTS system, hyaluronate-oligosaccharide-specific IID component (EC 2.7.1.69)
  ohl (SAG1897): Oligohyaluronate lyase (EC 4.2.2.-)
  regR (SAG1896): Transcriptional regulator of hyaluronate and KDG utilization, LacI family
